MNXR169145: reaction in the MetaNetX namespace

Reaction: N-acetylneuraminate + a ganglioside GM3 = a ganglioside GD3 + H2O
Mass and charge balanced.
Compounds:
- N-acetylneuraminate (MNXM1106046; chebi:35418), C11H18NO9, charge -1, SMILES CC(=O)N[C@H]1[C@H]([C@H](O)[C@H](O)CO)OC(O)(C(=O)[O-])C[C@@H]1O
- a ganglioside GM3 (MNXM114649; chebi:79210), C27H43N2O21*2, charge -1, SMILES [*]C(=O)N[C@@H](CO[C@@H]1O[C@H](CO)[C@@H](O[C@@H]2O[C@H](CO)[C@H](O)[C@H](O[C@]3(C(=O)[O-])C[C@H](O)[C@@H](NC(C)=O)[C@H]([C@H](O)[C@H](O)CO)O3)[C@H]2O)[C@H](O)[C@H]1O)[C@@H]([*])O
- a ganglioside GD3 (MNXM147034; chebi:79214), C38H59N3O29*2, charge -2, SMILES [*]C(=O)N[C@@H](CO[C@@H]1O[C@H](CO)[C@@H](O[C@@H]2O[C@H](CO)[C@H](O)[C@H](O[C@]3(C(=O)[O-])C[C@H](O)[C@@H](NC(C)=O)[C@H]([C@H](O)[C@@H](CO)O[C@]4(C(=O)[O-])C[C@H](O)[C@@H](NC(C)=O)[C@H]([C@H](O)[C@H](O)CO)O4)O3)[C@H]2O)[C@H](O)[C@H]1O)[C@@H]([*])O
- H2O (WATER; mnx:WATER), H2O, charge 0, SMILES [H]O[H]

The same reaction in each source database:
- Rhea 48120: a ganglioside GD3 + H2O = a ganglioside GM3 + N-acetylneuraminate
